# GAREM1 (GRB2 associated regulator of MAPK1 subtype 1)

Organism: Homo sapiens
Source: PhosphoSitePlus regulatory sites

Modified sites with a known effect (2):
- Y105 phosphorylation: DIKEPVQyFNSVEEV | domain CABIT | function: molecular association, regulation | protein binding: GRB2 (induced) | note: activates Erk | PMID 19509291
- Y453 phosphorylation: PGKSELPyEELWLEE | function: molecular association, regulation | process: cell growth, altered | protein binding: GRB2 (induced); SHP-2 (induced) | PMID 19509291

Protein type: Adaptor/scaffold
UniProt: Q9H706
